# RAF proto-oncogene serine/threonine-protein kinase recruited by GTPase HRas

Organism: Homo sapiens
Cofactors: Guanosine triphosphate, 2 Zinc

## Reactions catalysed
Inactive Dual specificity mitogen-activated protein kinase kinase 1 => Active Dual specificity mitogen-activated protein kinase kinase 1
Inactive Dual specificity mitogen-activated protein kinase kinase 2 => Active Dual specificity mitogen-activated protein kinase kinase 2

## Reactions it takes part in
GTPase HRas with GTP + RAF proto-oncogene serine/threonine-protein kinase => RAF proto-oncogene serine/threonine-protein kinase recruited by GTPase HRas

## Regulation
GTPase HRas with GTP activates (+) RAF proto-oncogene serine/threonine-protein kinase recruited by GTPase HRas

## Subunits
GTPase HRas (HRAS, UniProt P01112)
RAF proto-oncogene serine/threonine-protein kinase (RAF1, UniProt P04049), EC 2.7.11.1. Involved in the transduction of mitogenic signals from the cell membrane to the nucleus. Part of the Ras-dependent signaling pathway from receptors to the nucleus. Protects cells from apoptosis mediated by STK3